fatty acid β-oxidation II (peroxisome)

Organism: Arabidopsis thaliana
Source: AraCyc 15.0

Identifier: PWY-5136
Synonyms: fatty acid β-oxidation II (plants)
Pathway class: Fatty Acid Degradation
Evidence: experimental
References: PMID 11755682, 12366803, 15743450, 11696182

Summary:
The major site for fatty acid β-oxidation in animal cells is the mitochondrion. In contrast, the major sites in plant cells are the peroxisome and glyoxysome (a specialized peroxisome only found in germinating seeds), the mitochondrion is probably only critical for degradation of branched-chain fatty acids. In animal mitochondria, each enzyme of β-oxidation is a separate soluble protein. In contrast, plant peroxisomes and glyoxysomes contains multifunctional proteins (MFP) catalyzing multiple steps in β-oxidation (see the experimentally characterized MFPs in the corresponding MetaCyc pathway). The major different between the animal mitochondrial beta-oxidation and the plant peroxisomal counterpart lies in the beginning step which converts an acyl-CoA to a trans-2-enoyl-CoA. In animal mitochondria, this reaction is catalyzed by acyl-CoA dehydrogenase. The electrons removed from oxidation pass through the respiratory chain to oxygen and leave H2O as the product. In plant peroxisomes, this reaction is catalyzed by acyl-CoA oxidase. The electrons pass directly to oxygen and produce H2O2. The toxic H2O2 is immediately cleaved by peroxisomal catalases.

It is still a debate as whether fatty acids are activated to acyl-CoAs prior or after their transportation into peroxisomes. Two peroxisomal acyl-CoA synthetases have been recently identified and characterized from Arabidopsis [PMID 12366803]. Both enzymes are able to activate the full spectrum of fatty acids naturally found in the seed and both genes are strongly induced during seed germination. It suggests the two peroxisomal enzymes are involved in fatty acid β-oxidation.

Reaction steps:
1. a 2,3,4-saturated fatty acid + coenzyme A + ATP => a 2,3,4-saturated fatty acyl CoA + AMP + diphosphate (EC 6.2.1.3; ACYLCOASYN-RXN)
   enzyme: long-chain-fatty-acid-CoA ligase, encoded by AT5G27600.1; evidence: experimental, PMID 12366803, 12177484. Note: Arabidopsis genome has nine functional genes encoding acyl-CoA synthetase. LACS6 and LACS7 are peroxisome-located. The substrate specificity of the two acyl-CoA synthetases was further characterized with heterologously expressed proteins. The results indicate that both enzymes are capable to activate the naturally occurring fatty acids stored in the Arabidopsis seeds.   LACS7 is more active than LACS6. LACS7 has similar activities towards fatty acids with chain length of C14 to C18. Its activity with C18:1 fatty acid is 2-3 times higher than with the rest of long chain fatty acids. The activities towards medium chain length (from C6 to C12) are 25% to 50% less compared to C14.
   enzyme: acyl-CoA synthetase, encoded by AT3G05970.1; evidence: experimental, PMID 12366803. Note: Arabidopsis genome has nine functional genes encoding acyl-CoA synthetase. LACS6 and LACS7 are peroxisome-located. The substrate specificity of the two acyl-CoA synthetases was further characterized with heterologously expressed proteins. The results indicate that both enzymes are capable to activate the naturally occurring fatty acids stored in the Arabidopsis seeds.   LACS6 has similar activities towards fatty acids with chain length of C14 to C18. The activities towards medium chain length (from C6 to C12) are 25% to 50% less compared to C14.
2. a 2,3,4-saturated fatty acyl CoA + oxygen => a trans-2-enoyl-CoA + hydrogen peroxide (EC 1.3.3.6; RXN-11026)
   no enzyme is linked to this step in the database
3. a trans-2-enoyl-CoA + H2O => a (3S)-3-hydroxyacyl-CoA (EC 4.2.1.17; ENOYL-COA-HYDRAT-RXN)
   enzyme: enoyl-CoA hydratase, encoded by AT5G20020.1, AT5G55190.1, AT5G20010.1; evidence: computational
   enzyme: enoyl-CoA hydratase, encoded by AIM1 (AT4G29010.1), AT3G06860.1; evidence: experimental, PMID 10521521
4. NAD+ + a (3S)-3-hydroxyacyl-CoA => a 3-oxoacyl-CoA + NADH + H+ (EC 1.1.1.35; OHACYL-COA-DEHYDROG-RXN)
   enzyme: 3-hydroxyacyl-CoA dehydrogenase, encoded by AT3G06860.1; evidence: experimental, PMID 16507084
   enzyme: 3-hydroxyacyl-CoA dehydrogenase, encoded by AIM1 (AT4G29010.1); evidence: computational
5. a 3-oxoacyl-CoA + coenzyme A => a 2,3,4-saturated fatty acyl CoA + acetyl-CoA (EC 2.3.1.16; KETOACYLCOATHIOL-RXN)
   enzyme: acetyl-CoA C-acyltransferase, encoded by KAT1 (AT1G04710.1); located in peroxisome; evidence: computational
   enzyme: acetyl-CoA C-acyltransferase, encoded by KAT5 (AT5G48880.2); evidence: computational
   enzyme: 3-ketoacyl-CoA thiolase, encoded by KAT2 (AT2G33150.1); located in mitochondrion, peroxisome; evidence: experimental, PMID 11696182. Note: The Arabidopsis genome has a small gene family of three members encoding 3-ketoacyl-CoA thiolase, KAT1, KAT2 and KAT5. Only KAT2 gene is expressed at a significant level during seed germination and seedling growth. Knock-out mutants of KAT2 accumulated long-chain fatty acyl-CoAs in developing seedlings indicating KAT2 encoded 3-ketoacyl-CoA thiolase plays an indispensable role in fatty acid breakdown. The enzyme activity of KAT2 was confirmed by expressing KAT2 in E. coli followed by characterization of the purified recombinant protein. The Km for acetoacetyl-CoA is 77.5 uM.

Genes (14): LACS7, LACS6, RAN2, RAN3, AIM1, MFP2, RAN-1, PKT4, KAT5, PKT3, AAE1, AAE11, AAE7, AT3G06460
